Class: catalytic receptor

Ligands:
1. Endogenous: C-type natriuretic peptide [NPPC] (agonist, binding; human; PMID 1309330)
2. Approved drug: navepegritide (agonist; human; PMID 31235532)
3. Approved drug: vosoritide (agonist, selective; human; PMID 23200862)
4. MCUF-42 (agonist, selective; pEC50 6.1; human; PMID 38894878)
5. cenderitide (agonist, selective; human; PMID 23272242)
6. HS-142-1 (antagonist, selective; human; PMID 1674870)
7. [Ser11](N-CNP,C-ANP)pBNP2-15 (antagonist, selective; human; PMID 15652659)
8. compound C10 [PMID: 24297249] (antagonist, selective; human; PMID 24297249)
9. peptide P19 [PMID: 15652659] (antagonist, selective; pKd 7.8; human; PMID 15652659)
10. [125I]CNP (human) (non-selective; human)

Rank order of potency: C-type natriuretic peptide >> atrial natriuretic peptide >> brain natriuretic peptide (Human)

Target: Guanylyl cyclase-B
Family: Transmembrane guanylyl cyclases
Genes: human NPR2; mouse Npr2; rat Npr2